MNXR178422: RXN0-321.c

Reaction: BARA-MONOMER (MNXM491719) + MONOMER0-1 (MNXM570848) = EG11140-MONOMER (MNXM511679) + PHOSPHO-BARA-HIS (MNXM680515)
Not balanced or not checked.

The same reaction in each source database:
- ModelSEED rxn28652 (RXN0-321.c): EG11140-MONOMER + PHOSPHO-BARA-HIS = BARA-MONOMER + MONOMER0-1
